Inhibition, Prolyl hydroxylases leads to N/A, hypoxia
Key event relationship 3369, AOP-Wiki
Upstream event: Inhibition, Prolyl hydroxylases
Downstream event: N/A, hypoxia

Part of:
- Succinate dehydrogenase inactivation leads to cancer through hypoxic-like mechanisms (AOP 546)